Pathway: L-arginine biosynthesis
Organism: Rhodopseudomonas palustris (strain ATCC BAA-98 / CGA009)

Class: Amino-acid biosynthesis

Sub-pathway: L-arginine from L-ornithine and carbamoyl phosphate
Step 1 of 3: Ornithine carbamoyltransferase, gene argF (RPA4772), UniProt Q6N0J0, EC 2.1.3.3
  carbamoyl phosphate + L-ornithine = L-citrulline + phosphate + H(+) [RHEA:19513]
  Location: Cytoplasm
  Evidence for the pathway: by sequence model
Step 2 of 3: Argininosuccinate synthase, gene argG (RPA0392), UniProt Q6NCS7, EC 6.3.4.5
  L-citrulline + L-aspartate + ATP = 2-(N(omega)-L-arginino)succinate + AMP + diphosphate + H(+) [RHEA:10932]
  Location: Cytoplasm
  Evidence for the pathway: by sequence model
Step 3 of 3: Argininosuccinate lyase, gene argH (RPA4743), UniProt Q6N0L9, EC 4.3.2.1
  2-(N(omega)-L-arginino)succinate = fumarate + L-arginine [RHEA:24020]
  Location: Cytoplasm
  Evidence for the pathway: by sequence model

Sub-pathway: L-ornithine and N-acetyl-L-glutamate from L-glutamate and N(2)-acetyl-L-ornithine (cyclic)
Step 1 of 1: Arginine biosynthesis bifunctional protein ArgJ, gene argJ (RPA0592), UniProt P62064, EC 2.3.1.35, 2.3.1.1
  N(2)-acetyl-L-ornithine + L-glutamate = N-acetyl-L-glutamate + L-ornithine [RHEA:15349]
  L-glutamate + acetyl-CoA = N-acetyl-L-glutamate + CoA + H(+) [RHEA:24292]
  Location: Cytoplasm
  Evidence for the pathway: by sequence model

Sub-pathway: N(2)-acetyl-L-ornithine from L-glutamate
Step 1 of 4: Arginine biosynthesis bifunctional protein ArgJ, gene argJ (RPA0592), UniProt P62064, EC 2.3.1.35, 2.3.1.1
  N(2)-acetyl-L-ornithine + L-glutamate = N-acetyl-L-glutamate + L-ornithine [RHEA:15349]
  L-glutamate + acetyl-CoA = N-acetyl-L-glutamate + CoA + H(+) [RHEA:24292]
  Location: Cytoplasm
  Evidence for the pathway: by sequence model
Step 2 of 4: Acetylglutamate kinase, gene argB (RPA0629), UniProt Q6NC44, EC 2.7.2.8
  N-acetyl-L-glutamate + ATP = N-acetyl-L-glutamyl 5-phosphate + ADP [RHEA:14629]
  Location: Cytoplasm
  Evidence for the pathway: by sequence model
